TMCO6: innate immunity interactions
Curated in InnateDB. Organism: Homo sapiens.

ZNF511 interacts with TMCO6 (physical association). anti tag coimmunoprecipitation, epithelial cell, embryonic kidney cell line, PMID 26186194